# [F-actin]-L-methionine
KEGG compound C21377

## Properties
- Formula: C6H10N2O2SR2

## Reactions
- [F-actin]-L-methionine + NADPH + Oxygen + H+ <=> [F-actin]-L-methionine-(R)-S-oxide + NADP+ + H2O (R11425, EC 1.14.13.225)

## Cross-references
- PubChem: 319902607
